Pathway: ectoine biosynthesis
Organism: Vibrio cholerae serotype O1 (strain ATCC 39315 / El Tor Inaba N16961)

Class: Amine and polyamine biosynthesis

Sub-pathway: L-ectoine from L-aspartate 4-semialdehyde
Step 1 of 3: Diaminobutyrate--2-oxoglutarate transaminase, gene ectB (VC_A0824), UniProt Q9KLC2, EC 2.6.1.76
  L-2,4-diaminobutanoate + 2-oxoglutarate = L-aspartate 4-semialdehyde + L-glutamate [RHEA:11160]
  Cofactors: pyridoxal 5'-phosphate
Step 2 of 3: L-2,4-diaminobutyric acid acetyltransferase, gene ectA (VC_A0825), UniProt Q9KLC1, EC 2.3.1.178
  L-2,4-diaminobutanoate + acetyl-CoA = (2S)-4-acetamido-2-aminobutanoate + CoA + H(+) [RHEA:16901]
  Function: Catalyzes the acetylation of L-2,4-diaminobutyrate (DABA) to gamma-N-acetyl-alpha,gamma-diaminobutyric acid (ADABA) with acetyl coenzyme A.
Step 3 of 3: L-ectoine synthase, gene ectC (VC_A0823), UniProt Q9KLC3, EC 4.2.1.108
  (2S)-4-acetamido-2-aminobutanoate = L-ectoine + H2O [RHEA:17281]
  Evidence for the pathway: by sequence model
